# Polmacoxib (USAN/INN)
KEGG drug D10656

[Properties]
- Formula: C18H16FNO4S
- Exact mass: 361.0784
- Mol weight: 361.3873

[Efficacy]
- Anti-inflammatory, COX-2 inhibitor

[Targets]
- PTGS2 (COX2)

[Pathways of the targets]
- Arachidonic acid metabolism (hsa00590)

[Interactions]
- Drug interaction

[Class]
- Anti-inflammatory
- DG01504  Nonsteroidal anti-inflammatory drug (NSAID)
- DG01922  Selective COX2 inhibitor
- DG01907  Anti-inflammatory drug, coxibs

[Classification]
- Anatomical Therapeutic Chemical (ATC) classification > M MUSCULO-SKELETAL SYSTEM > M01 ANTIINFLAMMATORY AND ANTIRHEUMATIC PRODUCTS > M01A ANTIINFLAMMATORY AND ANTIRHEUMATIC PRODUCTS, NON-STEROIDS > M01AH Coxibs > M01AH07 Polmacoxib
- Drug groups > Anti-inflammatory > DG01504  Nonsteroidal anti-inflammatory drug (NSAID) > DG01922  Selective COX2 inhibitor > DG01907  Anti-inflammatory drug, coxibs
- Target-based classification of drugs > Enzymes > Oxidoreductases (EC1) > Prostaglandin synthase > PTGS2 (COX2)

[Comment]
- ATC code: M01AH07

[Cross-references]
- CAS: 301692-76-2
- PubChem: 254741617
- PDB-CCD: 949[PDBj]
